KLHL6 (Homo sapiens): relations recorded in Comparative Toxicogenomics Database

KLHL6 is affected by Arsenic Trioxide [PMID 27829220]; benzo[a]pyrene [PMID 27901495]; coumarin [PMID 35688186]; diuron [PMID 35967413]; fonofos [PMID 22847954]; formaldehyde [PMID 27905399]; mifepristone [PMID 17584828]; nickel atom [PMID 24768652, 25583101]; parathion [PMID 22847954]; sodium arsenite [PMID 29301061, 34032870]; terbufos [PMID 22847954].